SMIM40
Organism: Homo sapiens
Identifier: Q5STR5
Protein name: Small integral membrane protein 40

Regulation collected from pathway and interaction resources:
Signalling regulators without a cited paper, each activates SMIM40: ACVR1B, FAS, LYPLA1, PSMC3, TGFBR1, TNFRSF1A [KEGG]

Intercellular roles and location: transmembrane